One subsystem of iB21_1397, a genome-scale metabolic model of Escherichia coli BL21(DE3): 9 reactions and 8 genes.

1. 4 hydroxyphenylacetate 3 monooxygenase nadh, EC 1.14.14.9
   4-Hydroxyphenylacetate + H+ + NADH + O2 => 3-4-Dihydroxyphenylacetate + H2O + NAD+  (cytosol)
   Genes: ybl221 or hpaB

2. 3 4 dihydroxyphenylacetate 2 3 dioxygenase, EC 1.13.11.15
   3-4-Dihydroxyphenylacetate + O2 => 2-Hydroxy-5-carboxymethylmuconate-Semialdehyde + H+  (cytosol)
   Genes: ybl226

3. 4 carboxy 2 hydroxymuconate 6 semialdehyde dehydrogenase, EC 1.1.1.312, 1.2.1.60
   2-Hydroxy-5-carboxymethylmuconate-Semialdehyde + H2O + NAD+ => 5-Carboxymethyl-2-hydroxymuconate + 2 H+ + NADH  (cytosol)
   Genes: ybl227

4. 5 carboxymethyl 2 hydroxymuconate delta isomerase, EC 5.3.3.10
   5-Carboxymethyl-2-hydroxymuconate => 5-Carboxy-2-oxohept-3-enedioate  (cytosol)
   Genes: ybl225

5. 5 carboxy 2 oxohept 3 enedioate decarboxylation
   5-Carboxy-2-oxohept-3-enedioate + H+ => 2-Hydroxyhepta-2-4-dienedioate + CO2  (cytosol)
   Genes: ybl228

6. 2hh24dd hydratase
   2-Hydroxyhepta-2-4-dienedioate + H2O => 4-Hydroxy-2-ketopimelate  (cytosol)
   Genes: ybl224

7. 4h2kpi Lyase, EC 4.1.2.52
   4-Hydroxy-2-ketopimelate => Pyruvate + Succinic semialdehyde  (cytosol)
   Genes: ybl223

8. 4 hydroxyphenylacetate 3 monooxygenase FADH2, EC 1.14.14.9
   4-Hydroxyphenylacetate + FADH2 + O2 => 3-4-Dihydroxyphenylacetate + FAD + H2O  (cytosol)
   Genes: hpaB

9. FAD reductase, EC 1.5.1.37, 1.5.1.36, 1.5.1.45
   FAD + H+ + NADH => FADH2 + NAD+  (cytosol)
   Genes: ybl221

Subsystem: 4 hydroxyphenylacetate catabolism